MNXR173870: 8-hydroxylinalool,NADH:oxygen 8-oxidoreductase

Reaction: NADH (MNXM10) + (6E)-8-hydroxylinalool (MNXM1963) + H(+) (MNXM1) + O2 (MNXM735438) = (6E)-8-oxolinalool (MNXM3401) + NAD(+) (MNXM8) + 2 H2O (WATER)
Mass and charge balanced.
Compounds:
- NADH (MNXM10; chebi:57945), C21H27N7O14P2, charge -2, SMILES NC(=O)C1=CN([C@@H]2O[C@H](COP(=O)([O-])OP(=O)([O-])OC[C@H]3O[C@@H](N4C=NC5=C4N=CN=C5N)[C@H](O)[C@@H]3O)[C@@H](O)[C@H]2O)C=CC1
- (6E)-8-hydroxylinalool (MNXM1963; chebi:15662), C10H18O2, charge 0, SMILES C=CC(C)(O)CC/C=C(\C)CO
- H(+) (MNXM1; mnx:PROTON), H, charge 1, SMILES [H+]
- O2 (MNXM735438; chebi:15379), O2, charge 0, SMILES O=O
- (6E)-8-oxolinalool (MNXM3401; chebi:64259), C10H16O2, charge 0, SMILES C=CC(C)(O)CC/C=C(\C)C=O
- NAD(+) (MNXM8; chebi:57540), C21H26N7O14P2, charge -1, SMILES NC(=O)C1=CC=C[N+]([C@@H]2O[C@H](COP(=O)([O-])OP(=O)([O-])OC[C@H]3O[C@@H](N4C=NC5=C4N=CN=C5N)[C@H](O)[C@@H]3O)[C@@H](O)[C@H]2O)=C1
- H2O (WATER; mnx:WATER), H2O, charge 0, SMILES [H]O[H]
EC numbers: 1.14.13.-; 1.14.13.151 (Transferred entry: 1.14.14.84)

The same reaction in each source database:
- ModelSEED rxn16762 (8-hydroxylinalool,NADH:oxygen 8-oxidoreductase; R09924): NADH + O2 + H+ + (E)-3,7-Dimethylocta-1,6-diene-3,8-diol = 2 H2O + NAD + (6E)-8-Oxolinalool
